Data on one enzyme class from the literature (BRENDA) (part 1 of 6)
Reaction: [hyaluronate]n = (4-deoxy-beta-D-gluc-4-enuronosyl)-N-acetyl-D-glucosamine-[hyaluronate]n-m-1 + 2 3-(4-deoxy-beta-D-gluc-4-enuronosyl)-N-acetyl-D-glucosamine + hyaluronate

Reaction and mechanism:
- [hyaluronate]n = (4-deoxy-beta-D-gluc-4-enuronosyl)-N-acetyl-D-glucosamine-[hyaluronate]n-m-1 + 2 3-(4-deoxy-beta-D-gluc-4-enuronosyl)-N-acetyl-D-glucosamine + hyaluronate (5-step reaction mechanism, catalytic residues are Arg349, His399, Tyr40, residues responsible for substrate binding and translocation of the remaining substrate are Arg243and Asn580, enzyme and acitive site strucure); Streptococcus pneumoniae [Kelly 2001]
- [hyaluronate]n = (4-deoxy-beta-D-gluc-4-enuronosyl)-N-acetyl-D-glucosamine-[hyaluronate]n-m-1 + 2 3-(4-deoxy-beta-D-gluc-4-enuronosyl)-N-acetyl-D-glucosamine + hyaluronate (Asn349, His399, and Tyr408 are involved in catalysis, flexible, allosteric behavior of the enzyme, mechanism, active site structure and substrate binding and interactions, overview); Streptococcus pneumoniae [Jedrzejas 2002]
- [hyaluronate]n = (4-deoxy-beta-D-gluc-4-enuronosyl)-N-acetyl-D-glucosamine-[hyaluronate]n-m-1 + 2 3-(4-deoxy-beta-D-gluc-4-enuronosyl)-N-acetyl-D-glucosamine + hyaluronate (active site structure); Streptococcus pyogenes phage H10403 [Mishra 2006]
- [hyaluronate]n = (4-deoxy-beta-D-gluc-4-enuronosyl)-N-acetyl-D-glucosamine-[hyaluronate]n-m-1 + 2 3-(4-deoxy-beta-D-gluc-4-enuronosyl)-N-acetyl-D-glucosamine + hyaluronate (active site structure and hydrophobic patch, molecular mechanism, enzyme flexibility and structural requirements); Streptococcus pneumoniae, Streptococcus agalactiae [Rigden 2006a]
- [hyaluronate]n = (4-deoxy-beta-D-gluc-4-enuronosyl)-N-acetyl-D-glucosamine-[hyaluronate]n-m-1 + 2 3-(4-deoxy-beta-D-gluc-4-enuronosyl)-N-acetyl-D-glucosamine + hyaluronate (active site structure and substrate binding of wild-type and mutant enzymes with chondroitin, mode of action); Streptococcus pneumoniae [Rigden 2003]
- [hyaluronate]n = (4-deoxy-beta-D-gluc-4-enuronosyl)-N-acetyl-D-glucosamine-[hyaluronate]n-m-1 + 2 3-(4-deoxy-beta-D-gluc-4-enuronosyl)-N-acetyl-D-glucosamine + hyaluronate (along with the substrate binding, the phenylhydroxyl hydrogen atom of Tyr408 will transfer to nearby His399 via a near barrierless transition state, which results in a negatively charged Tyr408 and positively charged His399. The Tyr408, rather than the previously proposed His399, acts as the general base for the subsequent beta-elimination reaction. The His399 has the function of neutralizing the C5-carboxyl group, reaction mechanism, overview); Streptococcus pneumoniae [Zheng 2012]
- [hyaluronate]n = (4-deoxy-beta-D-gluc-4-enuronosyl)-N-acetyl-D-glucosamine-[hyaluronate]n-m-1 + 2 3-(4-deoxy-beta-D-gluc-4-enuronosyl)-N-acetyl-D-glucosamine + hyaluronate (also acts on chondroitin, the product is more systematically known as 3-(4-deoxy-alpha-L-threo-hex-4-enopyranosyluronic acid)-2-acetamido-2-deoxy-D-glucose); Streptococcus dysgalactiae, Streptomyces hyalurolytics, Paracoccidioides brasiliensis, Streptococcus pyogenes phage H4489A, Pichia kudriavzevii, Streptococcus pyogenes, Bacteroides fragilis, Meyerozyma guilliermondii, Streptomyces coelicolor, Candida albicans, Candida tropicalis, Aeromonas sp., Streptococcus uberis, Candida parapsilosis, Prevotella melaninogenica, Clostridioides difficile, Fusobacterium mortiferum, Porphyromonas asaccharolytica, Bacteroides ovatus, Clostridium chauvoei, Treponema pallidum, Phocaeicola vulgatus, Clostridium septicum, Treponema pallidum subsp. pertenue, Streptococcus pneumoniae, Streptococcus intermedius, Streptococcus constellatus, Streptococcus agalactiae, Staphylococcus hyicus, Clostridium perfringens, Streptomyces hyalurolyticus, Streptomyces griseus, Streptococcus equi, Staphylococcus aureus [Suzuki 2002, de Assis 2003, Baker 2002, Hynes 2000, Suzuki 2001]
- [hyaluronate]n = (4-deoxy-beta-D-gluc-4-enuronosyl)-N-acetyl-D-glucosamine-[hyaluronate]n-m-1 + 2 3-(4-deoxy-beta-D-gluc-4-enuronosyl)-N-acetyl-D-glucosamine + hyaluronate (also acts on chondroitin, the product is more systematically known as 3-(4-deoxy-alpha-L-threo-hex-4-enopyranosyluronic acid)-2-acetamido-2-deoxy-D-glucose, catalytic mechanism); Streptococcus agalactiae [Jedrzejas 2000]
- [hyaluronate]n = (4-deoxy-beta-D-gluc-4-enuronosyl)-N-acetyl-D-glucosamine-[hyaluronate]n-m-1 + 2 3-(4-deoxy-beta-D-gluc-4-enuronosyl)-N-acetyl-D-glucosamine + hyaluronate (also acts on chondroitin, the product is more systematically known as 3-(4-deoxy-alpha-L-threo-hex-4-enopyranosyluronic acid)-2-acetamido-2-deoxy-D-glucose, substrate binding site); Cutibacterium granulosum, Cutibacterium acnes [Hynes 2000]
- [hyaluronate]n = (4-deoxy-beta-D-gluc-4-enuronosyl)-N-acetyl-D-glucosamine-[hyaluronate]n-m-1 + 2 3-(4-deoxy-beta-D-gluc-4-enuronosyl)-N-acetyl-D-glucosamine + hyaluronate (binding of negatively charged hydrophobic substrates is facilitated by the predominantly positive and hydrophobic cleft located at distorted (alpha/alpha)5-6 barrel, mechanism of hyaluronan degradation, active site residues are Asn349, His399, and Tyr408, overview); Streptococcus pneumoniae [Stern 2006]
- [hyaluronate]n = (4-deoxy-beta-D-gluc-4-enuronosyl)-N-acetyl-D-glucosamine-[hyaluronate]n-m-1 + 2 3-(4-deoxy-beta-D-gluc-4-enuronosyl)-N-acetyl-D-glucosamine + hyaluronate (binding of negatively charged hydrophobic substrates is facilitated by the predominantly positive and hydrophobic cleft located at distorted (alpha/alpha)5-6 barrel, mechanism of hyaluronan degradation, overview); Streptococcus agalactiae [Stern 2006]
- [hyaluronate]n = (4-deoxy-beta-D-gluc-4-enuronosyl)-N-acetyl-D-glucosamine-[hyaluronate]n-m-1 + 2 3-(4-deoxy-beta-D-gluc-4-enuronosyl)-N-acetyl-D-glucosamine + hyaluronate (binding of the substrate molecule can lead to the ionization of Y408 and protonation of H399, Y408 serves as the general base in the proton abstraction, while general acid is the next proton donation step. The reaction can be classified into syn elimination reaction mechanism, reaction mechanism analysis, detailed overview); Streptococcus pneumoniae [Zheng 2013]
- [hyaluronate]n = (4-deoxy-beta-D-gluc-4-enuronosyl)-N-acetyl-D-glucosamine-[hyaluronate]n-m-1 + 2 3-(4-deoxy-beta-D-gluc-4-enuronosyl)-N-acetyl-D-glucosamine + hyaluronate (catalytic mechanism, substrate binding, structure modeling, residues Tyr408, Asn349, and His399 are involved in catalysis and important); Streptococcus pneumoniae [Li 2000]
- [hyaluronate]n = (4-deoxy-beta-D-gluc-4-enuronosyl)-N-acetyl-D-glucosamine-[hyaluronate]n-m-1 + 2 3-(4-deoxy-beta-D-gluc-4-enuronosyl)-N-acetyl-D-glucosamine + hyaluronate (catalytic mechanism, the flexibility of the enzyme structure is important, the beta-domain is involved in the progressive catalytic process, enzyme substrate interactions); Streptococcus agalactiae [Mello 2002]
- [hyaluronate]n = (4-deoxy-beta-D-gluc-4-enuronosyl)-N-acetyl-D-glucosamine-[hyaluronate]n-m-1 + 2 3-(4-deoxy-beta-D-gluc-4-enuronosyl)-N-acetyl-D-glucosamine + hyaluronate (catalytic reaction mechanism and structural requirements, catalytic residues are Asn349, His399, and Tyr408); Streptococcus pneumoniae [Akhtar 2004]
- [hyaluronate]n = (4-deoxy-beta-D-gluc-4-enuronosyl)-N-acetyl-D-glucosamine-[hyaluronate]n-m-1 + 2 3-(4-deoxy-beta-D-gluc-4-enuronosyl)-N-acetyl-D-glucosamine + hyaluronate (catalytic reaction mechanism and structural requirements, catalytic residues are Asn429, His479, and Tyr488, a required hydrophobic patch is composed of residues Glu468, Asp478, and Thr480); Streptococcus agalactiae [Akhtar 2004]
- [hyaluronate]n = (4-deoxy-beta-D-gluc-4-enuronosyl)-N-acetyl-D-glucosamine-[hyaluronate]n-m-1 + 2 3-(4-deoxy-beta-D-gluc-4-enuronosyl)-N-acetyl-D-glucosamine + hyaluronate (catalytic residues are Asn349, His399, and Tyr408); Streptococcus suis [King 2004, Allen 2004]
- [hyaluronate]n = (4-deoxy-beta-D-gluc-4-enuronosyl)-N-acetyl-D-glucosamine-[hyaluronate]n-m-1 + 2 3-(4-deoxy-beta-D-gluc-4-enuronosyl)-N-acetyl-D-glucosamine + hyaluronate (enzyme-product interaction from crystal structure, catalytic mechanism, interaction with substrate binding site, Tyr408, Asn349, and His399 are involved); Streptococcus pneumoniae [Ponnuraj 2000]
- [hyaluronate]n = (4-deoxy-beta-D-gluc-4-enuronosyl)-N-acetyl-D-glucosamine-[hyaluronate]n-m-1 + 2 3-(4-deoxy-beta-D-gluc-4-enuronosyl)-N-acetyl-D-glucosamine + hyaluronate (lyase mechanism, elimination process); Streptomyces hyalurolyticus [Okorukwu 2003]
- [hyaluronate]n = (4-deoxy-beta-D-gluc-4-enuronosyl)-N-acetyl-D-glucosamine-[hyaluronate]n-m-1 + 2 3-(4-deoxy-beta-D-gluc-4-enuronosyl)-N-acetyl-D-glucosamine + hyaluronate (mechanism of hyaluronan degradation, random endolytic action pattern, overview); Streptomyces hyalurolyticus [Stern 2006]
- [hyaluronate]n = (4-deoxy-beta-D-gluc-4-enuronosyl)-N-acetyl-D-glucosamine-[hyaluronate]n-m-1 + 2 3-(4-deoxy-beta-D-gluc-4-enuronosyl)-N-acetyl-D-glucosamine + hyaluronate (processive reaction mode, catalytic mechanism, catalytic residues are Asn349, His399, and Tyr408, residues responsible for product release are Glu388, Asp398, and Thr400, the socalled negative patch, residues responsible for correct substrate positioning are Trp291, Trp292, and Phe343, the socalled hydrophobic patch, substrate binding structure of wild-type and mutant enzymes); Streptococcus pneumoniae [Nukui 2003]
- [hyaluronate]n = (4-deoxy-beta-D-gluc-4-enuronosyl)-N-acetyl-D-glucosamine-[hyaluronate]n-m-1 + 2 3-(4-deoxy-beta-D-gluc-4-enuronosyl)-N-acetyl-D-glucosamine + hyaluronate (rapid elimination mechanism); Streptococcus sp. [Baker 2000]
- [hyaluronate]n = (4-deoxy-beta-D-gluc-4-enuronosyl)-N-acetyl-D-glucosamine-[hyaluronate]n-m-1 + 2 3-(4-deoxy-beta-D-gluc-4-enuronosyl)-N-acetyl-D-glucosamine + hyaluronate (substrate binding, structure and mechanims, and reaction mechanism, catalytic residues are His479, Tyr488, and Asn429, modeling of binding of a tetrasaccharide in the active site cleft); Streptococcus agalactiae [Li 2001b]

Enzyme: EC 4.2.2.1: hyaluronate lyase.
Class: Lyases > Carbon-oxygen lyases > Acting on polysaccharides
Synonyms: More, hyaluronidase, lyase, hyaluronate, glucuronoglycosaminoglycan lyase, lyase, glucuronoglycosaminoglycan, spreading factor, mucinase, EC 4.2.99.1, HYase, hyaluronidase-1, HYAL3, HYAL1, HL, h-SH, hyaluronidase SH, hyaluronidase SD, h-SD, spnHL, bacterial spreading factor, hyaluronan lyase, bacterial HAse, bacterial hyaluronidase, GBS hyase, SagHL, Hyal, Hyal2, hylB4755, HylA7, bacteriophage-associated hyaluronate lyase, Hylp2, GBS HA lyase, HylP, Hyal-1, hyaluronidase-2, Hyal-2, hyaluronoglucosaminidase-2, LUCA-2, Cumulase, rHuPH20, SagHyal, SpnHyal, hyaluronoglucosaminidase-1, LUCA-1, hyaluronidase 3, hyaluronate lyase, hyaluronate lyase HylP2, hyaluronate lyase HylA, protein SEQ2045, acidic hyase, HA lyase, hylB, SP_0314
MetaCyc pathways: hyaluronan degradation
Protein:
- Cutibacterium acnes, Staphylococcus aureus, Staphylococcus aureus 1801, Staphylococcus aureus M18, Streptococcus dysgalactiae subsp. equisimilis, Streptococcus dysgalactiae subsp. equisimilis SHL-03, Streptococcus agalactiae, Streptococcus agalactiae 4755, Streptococcus pneumoniae, Cutibacterium granulosum, Streptococcus dysgalactiae, Streptomyces hyalurolytics, Streptomyces hyalurolyticus, Streptococcus pyogenes phage H4489A, Aeromonas sp., Bacteroides fragilis, Bacteroides ovatus, Candida albicans, Candida parapsilosis, Candida tropicalis, Clostridioides difficile, Clostridium chauvoei, Clostridium septicum, Fusobacterium mortiferum, Meyerozyma guilliermondii, Phocaeicola vulgatus, Pichia kudriavzevii, Porphyromonas asaccharolytica, Prevotella melaninogenica, Staphylococcus hyicus, Streptococcus constellatus, Streptococcus equi, Streptococcus intermedius, Streptococcus pyogenes, Streptomyces coelicolor, Treponema pallidum, Treponema pallidum subsp. pertenue, Bos taurus, Streptococcus pyogenes phage H10403, Streptococcus pyogenes MGAS10270, Streptococcus pyogenes MGAS10394, Streptococcus pyogenes MGAS10750, Streptococcus pyogenes MGAS315, Streptococcus pyogenes MGAS5005, Streptococcus pyogenes MGAS6180, Streptococcus pyogenes MGAS8232, Streptococcus pyogenes MGAS9429, Streptococcus pyogenes NZ131, Streptococcus pyogenes str. Manfredo, Arthrobacter globiformis, Arthrobacter globiformis A152, Pedobacter heparinus, Streptococcus pyogenes phage [Ingham 1979, Abramson 1973, Rautela 1973, Vesterberg 1968, Arvidson 1983, Bautista 1986, Gase 1998, Steiner 1997, Jedrzejas 1998a, Cove 1983, Suzuki 2002, Okorukwu 2003, Baker 2002, Li 2000, Oettl 2003, Hynes 2000, Kelly 2001, Suzuki 2001, Jedrzejas 2002, Ponnuraj 2000, Pritchard 2000, Maccari 2004, Kuehn 2004, Stern 2006, Akhtar 2004]
- further papers [Wangun 2004, Tufto 2007, Akhtar 2007, Yang 2006, Taylor 2006, Rigden 2006b, Mishra 2009, Hynes 2009, Joshi 2009, El-Safory 2011, Braun 2011, Zheng 2012, Zheng 2013, Zhu 2017, Tao 2017, Mai 2018, Nazipi 2017, Kasparova 2018, Shukla 2015, Yusof 2015]
- AEMC 1801; Staphylococcus aureus, Staphylococcus aureus AEMC 1801 [Abramson 1968]
- allele hylB3502; Streptococcus agalactiae [Jedrzejas 2000]
- capsular and acapsular phenotype, contains 2 forms: a extracellular and a bacteriophage enzyme; Streptococcus uberis [Hynes 2000]
- different strains isolated from different host organisms, e.g. human, penguin, armadillo, and from dog food; Paracoccidioides brasiliensis [de Assis 2003]
- gene Hyl; Streptococcus suis [Khan 2013]
- gene hylB4755; Streptococcus agalactiae, Streptococcus agalactiae 4755 [Salmen 2005]
- gene hylP; Streptococcus pyogenes phage H4489A [Stern 2006]
- gene hylp2; Streptococcus pyogenes phage H10403 [Mishra 2006]
- group A type 4; Streptococcus sp. [Hill 1976]
- group A; out of 40 strains only the types 4, 22 and 24 form large amount of the enzyme. Small activities are also demostrated with the types 5, 19, 25 and 28; Streptococcus pyogenes [Gerlach 1972b]
- group A; type 24; Streptococcus pyogenes [Gerlach 1972a]
- group B; Streptococcus sp. [Baker 2000]
- group C strain H 46 A; Streptococcus dysgalactiae subsp. equisimilis [Ozegowski 1981]
- recombinant; Homo sapiens [Taylor 2006]
- recombinant hyaluronidase enzyme (rHuPH20); Homo sapiens [Ganesh 2008]
- serotype 2; Streptococcus suis [Haas 2015]
- serotype III, strain 3502; Streptococcus sp. [Pritchard 1994]
- several different isozymes; Homo sapiens, Mus musculus [Reese 2010]
- strain 8325-4, gene hysA; Staphylococcus aureus, Staphylococcus aureus NCTC 8325 [Makris 2004]
- A7XFU3, A7XFU4, A7XFV0, A7XFV1, hylA (Q9L7W9) (A7XFU3: M-22 strain 6219; A7XFU4: M-22 strain 3200; A7XFV0: M-22 strain 4786; A7XFV1: M-22 strain 437; hylA (Q9L7W9): M-22, strain 10403); Streptococcus pyogenes [Hynes 2009]
- A7XFU5; Streptococcus pyogenes serotype M4 4283 [Hynes 2009]
- A7XFU5, A7XFU6, A7XFV2, A7XFV5; Streptococcus pyogenes serotype M4 [Hynes 2009]
- A7XFU6; Streptococcus pyogenes serotype M4 445 [Hynes 2009]
- A7XFU7; Streptococcus pyogenes serotype M3 1055 [Hynes 2009]
- A7XFU7, A7XFU8, A7XFU9, A7XFV3, A7XFV4, A7XFV6, A7XFV7; Streptococcus pyogenes serotype M3 [Hynes 2009]
- A7XFU8; Streptococcus pyogenes serotype M3 350 [Hynes 2009]
- A7XFU9; Streptococcus pyogenes serotype M3 422 [Hynes 2009]
- A7XFV2; Streptococcus pyogenes serotype M4 4282 [Hynes 2009]
- A7XFV3; Streptococcus pyogenes serotype M3 872 [Hynes 2009]
- A7XFV4; Streptococcus pyogenes serotype M3 94146 [Hynes 2009]
- A7XFV5; Streptococcus pyogenes serotype M4 2397 [Hynes 2009]
- A7XFV6; Streptococcus pyogenes serotype M3 1020 [Hynes 2009]
- A7XFV7; Streptococcus pyogenes serotype M3 3779 [Hynes 2009]
- HYAL1 (Q12794), HYAL2 (Q12891); Homo sapiens [Harada 2007]
- hylA (Q6H8W8), hylA (Q6H8W9), hylA (Q6H8X0), hylA (Q6H8X1), hylA (Q6H8X2), hylA (Q6H8X4), hylA (Q6H8X5), hylA (Q6H8X6), hylA (Q6H8X7), hylA (Q6H8X8), hylA (Q6H8Y0), hylA (Q6H8Y1), hylA (Q6H8Y2), hylA (Q6H8Y3), hylA (Q6H8Y4), hylA (Q8VLQ7), hylA (Q8VLQ8) (hylA (Q6H8W8): hyaluronidase fragment; gene hylA, 309 isolates of different serotypes, geographic sources, and clinical backgrounds; hylA (Q6H8W9): hyaluronidase fragment; gene hylA, 309 isolates of different serotypes, geographic sources, and clinical backgrounds; hylA (Q6H8X0): hyaluronidase fragment; gene hylA, 309 isolates of different serotypes, geographic sources, and clinical backgrounds; hylA (Q6H8X1): hyaluronidase fragment; gene hylA, 309 isolates of different serotypes, geographic sources, and clinical backgrounds; hylA (Q6H8X2): hyaluronidase fragment; gene hylA, 309 isolates of different serotypes, geographic sources, and clinical backgrounds; hylA (Q6H8X4): hyaluronidase fragment; gene hylA, 309 isolates of different serotypes, geographic sources, and clinical backgrounds; hylA (Q6H8X5): hyaluronidase fragment; gene hylA, 309 isolates of different serotypes, geographic sources, and clinical backgrounds; hylA (Q6H8X6): hyaluronidase fragment; gene hylA, 309 isolates of different serotypes, geographic sources, and clinical backgrounds; hylA (Q6H8X7): hyaluronidase fragment; gene hylA, 309 isolates of different serotypes, geographic sources, and clinical backgrounds; hylA (Q6H8X8): hyaluronidase fragment; gene hylA, 309 isolates of different serotypes, geographic sources, and clinical backgrounds; hylA (Q6H8Y0): hyaluronidase fragment; gene hylA, 309 isolates of different serotypes, geographic sources, and clinical backgrounds; hylA (Q6H8Y1): hyaluronidase fragment; gene hylA, 309 isolates of different serotypes, geographic sources, and clinical backgrounds; hylA (Q6H8Y2): hyaluronidase fragment; gene hylA, 309 isolates of different serotypes, geographic sources, and clinical backgrounds; hylA (Q6H8Y3): hyaluronidase fragment; gene hylA, 309 isolates of different serotypes, geographic sources, and clinical backgrounds; hylA (Q6H8Y4): hyaluronidase fragment; gene hylA, 309 isolates of different serotypes, geographic sources, and clinical backgrounds; hylA (Q8VLQ7): hyaluronidase precursor; gene hylA, 309 isolates of different serotypes, geographic sources, and clinical backgrounds; hylA (Q8VLQ8): hyaluronidase precursor; gene hylA, 309 isolates of different serotypes, geographic sources, and clinical backgrounds); Streptococcus suis [King 2004]
- hylA (Q8VLQ8) (hyaluronidase precursor; gene hylAP1/7, serotype 7); Streptococcus suis [Allen 2004]
- hylA (Q99ZX4); Streptococcus pyogenes serotype M1, Streptococcus pyogenes serotype M1 SF370 [Hynes 2009]
- hylB (O86478); Streptococcus agalactiae [Hynes 2000]
- hylB (O86478) (strain group B); Streptococcus agalactiae [Ozegowski 2008]
- hylB (P0CZ01); Cutibacterium acnes [Hynes 2000]
- hylB (Q53591); Streptococcus agalactiae [Rigden 2006a, Akhtar 2006]
- hylB (Q53591) (gene hylB3502, strain 3502); Streptococcus agalactiae [Li 2001b]
- hylB (Q53591) (strain 4755); Streptococcus agalactiae [Botzki 2005]
- hylB (Q53591) (strains 3502, gene hyl3502, and 4755, gene hyl4755); Streptococcus agalactiae [Mello 2002]
- HYLP1 (P15316); Streptococcus pyogenes phage H4489A [Singh 2014]
- hysA (Q59801); Staphylococcus aureus [Hynes 2000]
- nagH (P26831); Clostridium perfringens [Hynes 2000]
- Q9WXL3; Streptomyces griseus [Hynes 2000]
- SEQ_2045 (C0M9W4) (prophage encoded); Streptococcus equi subsp. equi 4047 [Lindsay 2009]
- SP_0314 (Q54873); Streptococcus pneumoniae [Jedrzejas 1998b, Hynes 2000, Li 2001a, Akhtar 2003, Nukui 2003, Rigden 2003, Stern 2006, Rigden 2006a, Rigden 2006b]
- SP_0314 (Q54873) (serotype 4); Streptococcus pneumoniae [Li 2015]
- W6E7E9; Streptococcus equi subsp. zooepidemicus [Sun 2015]
- X5I0R2; Neobacillus niacini, Neobacillus niacini JAM F8 [Kurata 2015]

References:
[Ozegowski 1981] Ozegowski, J.H.; Gerlach, D.; K๖hler, W. Reinigung und Charakterisierung von Streptokokken-Hyaluronatlyase (1981), Zentralbl. Bakteriol. Parasitenkd. Infektionskr. Hyg., 249, 310-322.
[Ingham 1979] Ingham, E.; Holland, K.T.; Gowland, G.; Cunliffe, W.J. Purification and partial characterization of hyaluronate lyase (EC 4.2.2.1) from Propionibacterium acnes (1979), J. Gen. Microbiol., 115, 411-418.
[Hill 1976] Hill, J. Purification and properties of streptococcal hyaluronate lyase (1976), Infect. Immun., 14, 726-735.
[Abramson 1973] Abramson, C. Staphylococcal hyaluronate lyase (1973), Contrib. Microbiol. Immunol., 1, 376-389.
[Rautela 1973] Rautela, G.S.; Abramson, C. Crystallization and partial characterization of Staphylococcus aureus hyaluronate lyase (1973), Arch. Biochem. Biophys., 158, 687-694.
[Gerlach 1972a] Gerlach, D.; Köhler, W. Hyaluronatlyase von Streptococcus pyogenes. II. Charakterisierung der Hyaluronatlyase (EC 4.2.99.1) (1972), Zentralbl. Bakteriol. Parasitenkd. Infektionskr. Hyg., 221, 296-302.
[Gerlach 1972b] Gerlach, D.; Köhler, W. Hyaluronatlyase von Streptococcus pyogenes. I. Bildung und Isolierung (1972), Zentralbl. Bakteriol. Parasitenkd. Infektionskr. Hyg., 221, 166-172.
[Vesterberg 1968] Vesterberg, O. Studies on extracellular proteins from Staphylococcus aureus. 3. Investigations on the heterogeneity of hyaluronate lyase using the method of isoelectric focusing (1968), Biochim. Biophys. Acta, 168, 218-227.
[Abramson 1968] Abramson, C.; Friedman, H. Staphylococcal hyaluronate lyase: purification and characterization studies (1968), J. Bacteriol., 96, 886-892.
[Arvidson 1983] Arvidson, S.O. Extracellular enzymes from Staphylococcus aureus (1983), Staphylococci and Staphylococcal infections (Easmon, C. S. F. ; Adlam, C. , ed. ), 2, 745-808.
[Bautista 1986] Bautista, J.; Chico, E.; Machado, A. Effects of discharged fraction in repeated batch culture for hyaluronate lyase production (1986), J. Ferment. Technol., 64, 419-424.
[Gase 1998] Gase, K.; Ozegowski, J.; Malke, H. The Streptococcus agalactiae hylB gene encoding hyaluronate lyase: completion of the sequence and expression analysis (1998), Biochim. Biophys. Acta, 1398, 86-98.
[Steiner 1997] Steiner, B.; Romero-Steiner, S.; Cruce, D.; George, R. Cloning and sequencing of the hyaluronate lyase gene from Propionibacterium acnes (1997), Can. J. Microbiol., 43, 315-321.
[Jedrzejas 1998a] Jedrzejas, M.J.; Chantalat, L.; Mewbourne, R.B. Crystallization and preliminary X-ray analysis of Streptococcus pneumoniae hyaluronate lyase (1998), J. Struct. Biol., 121, 73-75.
[Jedrzejas 1998b] Jedrzejas, M.J.; Mewbourne, R.B.; Chantalat, L.; McPherson, D.T. Expression and purification of Streptococcus pneumoniae hyaluronate lyase from Escherichia coli (1998), Protein Expr. Purif., 13, 83-89.
[Pritchard 1994] Pritchard, D.G.; Lin, B.; Willingham, T.R.; Baker, J.R. Characterization of the group B streptococcal hyaluronate lyase (1994), Arch. Biochem. Biophys., 315, 431-437.
[Cove 1983] Cove, J.H.; Holland, K.T.; Cunliffe, W.J. Effects of oxygen concentration on biomass production, maximum specific growth rate and extracellular enzyme production by three species of cutaneous propionibacteria grown in continuous culture (1983), J. Gen. Microbiol., 129, 3327-3334.
[Suzuki 2002] Suzuki, K.; Terasaki, Y.; Uyeda, M. Inhibition of hyaluronidases and chondroitinases by fatty acids (2002), J. Enzyme Inhib. Med. Chem., 17, 183-186.
[Okorukwu 2003] Okorukwu, O.; Vercruysse, K.P. Effects of ascorbic acid and analogs on the activity of testicular hyaluronidase and hyaluronan lyase on hyaluronan (2003), J. Enzyme Inhib. Med. Chem., 18, 377-382.
[de Assis 2003] de Assis, C.M.; Gandra, R.F.; Gambale, W.; Shimizu, M.T.; Paula, C.R. Biosynthesis of chondroitinase and hyaluronidase by different strains of Paracoccidioides brasiliensis (2003), J. Med. Microbiol., 52, 479-481.
[Jedrzejas 2000] Jedrzejas, M.J.; Chantalat, L. Structural studies of streptococcus agalactiae hyaluronate lyase (2000), Acta Crystallogr. Sect. D, 56, 460-463.
[Baker 2000] Baker, J.R.; Pritchard, D.G. Action pattern and substrate specificity of the hyaluronan lyase from group B streptococci (2000), Biochem. J., 348, 465-471.
[Baker 2002] Baker, J.R.; Dong, S.; Pritchard, D.G. The hyaluronan lyase of Streptococcus pyogenes bacteriophage H4489A (2002), Biochem. J., 365, 317-322.
[Li 2000] Li, S.; Kelly, S.J.; Lamani, E.; Ferraroni, M.; Jedrzejas, M.J. Structural basis of hyaluronan degradation by Streptococcus pneumoniae hyaluronate lyase (2000), EMBO J., 19, 1228-1240.
[Oettl 2003] Oettl, M.; Hoechstetter, J.; Asen, I.; Bernhardt, G.; Buschauer, A. Comparative characterization of bovine testicular hyaluronidase and a hyaluronate lyase from Streptococcus agalactiae in pharmaceutical preparations (2003), Eur. J. Pharm. Sci., 18, 267-277.
[Hynes 2000] Hynes, W.L.; Walton, S.L. Hyaluronidases of Gram-positive bacteria (2000), FEMS Microbiol. Lett., 183, 201-207.
[Kelly 2001] Kelly, S.J.; Taylor, K.B.; Li, S.; Jedrzejas, M.J. Kinetic properties of Streptococcus pneumoniae hyaluronate lyase (2001), Glycobiology, 11, 297-304.
[Suzuki 2001] Suzuki, A.; Toyoda, H.; Toida, T.; Imanari, T. Preparation and inhibitory activity on hyaluronidase of fully O-sulfated hyaluro-oligosaccharides (2001), Glycobiology, 11, 57-64.
[Li 2001a] Li, S.; Taylor, K.B.; Kelly, S.J.; Jedrzejas, M.J. Vitamin C inhibits the enzymatic activity of Streptococcus pneumoniae hyaluronate lyase (2001), J. Biol. Chem., 276, 15125-15130.
[Li 2001b] Li, S.; Jedrzejas, M.J. Hyaluronan binding and degradation by Streptococcus agalactiae hyaluronate lyase (2001), J. Biol. Chem., 276, 41407-41416.
[Jedrzejas 2002] Jedrzejas, M.J.; Mello, L.V.; de Groot, B.L.; Li, S. Mechanism of hyaluronan degradation by Streptococcus pneumoniae hyaluronate lyase. Structures of complexes with the substrate (2002), J. Biol. Chem., 277, 28287-28297.
[Mello 2002] Mello, L.V.; De Groot, B.L.; Li, S.; Jedrzejas, M.J. Structure and flexibility of Streptococcus agalactiae hyaluronate lyase complex with its substrate. Insights into the mechanism of processive degradation of hyaluronan (2002), J. Biol. Chem., 277, 36678-36688.
[Akhtar 2003] Akhtar, M.S.; Bhakuni, V. Streptococcus pneumoniae hyaluronate lyase contains two non-cooperative independent folding/unfolding structural domains: characterization of functional domain and inhibitors of enzyme (2003), J. Biol. Chem., 278, 25509-25516.
[Nukui 2003] Nukui, M.; Taylor, K.B.; McPherson, D.T.; Shigenaga, M.K.; Jedrzejas, M.J. The function of hydrophobic residues in the catalytic cleft of Streptococcus pneumoniae hyaluronate lyase. Kinetic characterization of mutant enzyme forms (2003), J. Biol. Chem., 278, 3079-3088.
[Rigden 2003] Rigden, D.J.; Jedrzejas, M.J. Structures of Streptococcus pneumoniae hyaluronate lyase in complex with chondroitin and chondroitin sulfate disaccharides. Insights into specificity and mechanism of action (2003), J. Biol. Chem., 278, 50596-50606.
[Ponnuraj 2000] Ponnuraj, K.; Jedrzejas, M.J. Mechanism of hyaluronan binding and degradation: structure of Streptococcus pneumoniae hyaluronate lyase in complex with hyaluronic acid disaccharide at 1.7 A resolution (2000), J. Mol. Biol., 299, 885-895.
[Pritchard 2000] Pritchard, D.G.; Trent, J.O.; Zhang, P.; Egan, M.L.; Baker, J.R. Characterization of the active site of group B streptococcal hyaluronan lyase (2000), Proteins Struct. Funct. Genet., 40, 126-134.
[Maccari 2004] Maccari, F.; Tripodi, F.; Volpi, N. High-performance capillary electrophoresis separation of hyaluronan oligosaccharides produced by Streptomyces hyalurolyticus hyaluronate lyase (2004), Carbohydr. Polym., 56, 55-63.
[Kuehn 2004] Kuehn, A.V.; Ozegowski, J.H.; Peschel, G.; Neubert, R.H. Complementary exploration of the action pattern of hyaluronate lyase from Streptococcus agalactiae using capillary electrophoresis, gel-permeation chromatography and viscosimetric measurements (2004), Carbohydr. Res., 339, 2541-2547.
[Stern 2006] Stern, R.; Jedrzejas, M.J. Hyaluronidases: their genomics, structures, and mechanisms of action (2006), Chem. Rev., 106, 818-839.
[Akhtar 2004] Akhtar, M.S.; Bhakuni, V. Streptococcus pneumoniae hyaluronate lyase: an overview (2004), Curr. Sci., 86, 285-295.
[Wangun 2004] Wangun, H.V.K.; Berg, A.; Hertel, W.; Nkengfack, A.E.; Hertweck, C. Anti-inflammatory and anti-hyaluronate lyase activities of lanostanoids from Piptoporus betulinus (2004), J. Antibiot., 57, 755-758.
[King 2004] King, S.J.; Allen, A.G.; Maskell, D.J.; Dowson, C.G.; Whatmore, A.M. Distribution, genetic diversity, and variable expression of the gene encoding hyaluronate lyase within the Streptococcus suis population (2004), J. Bacteriol., 186, 4740-4747.
[Mishra 2006] Mishra, P.; Akhtar, M.S.; Bhakuni, V. Unusual structural features of the bacteriophage-associated hyaluronate lyase (hylp2) (2006), J. Biol. Chem., 281, 7143-7150.
[Rigden 2006a] Rigden, D.J.; Littlejohn, J.E.; Joshi, H.V.; de Groot, B.L.; Jedrzejas, M.J. Alternate structural conformations of Streptococcus pneumoniae hyaluronan lyase: insights into enzyme flexibility and underlying molecular mechanism of action (2006), J. Mol. Biol., 358, 1165-1178.
[Allen 2004] Allen, A.G.; Lindsay, H.; Seilly, D.; Bolitho, S.; Peters, S.E.; Maskell, D.J. Identification and characterisation of hyaluronate lyase from Streptococcus suis (2004), Microb. Pathog., 36, 327-335.
[Makris 2004] Makris, G.; Wright, J.D.; Ingham, E.; Holland, K.T. The hyaluronate lyase of Staphylococcus aureus - a virulence factor? (2004), Microbiology, 150, 2005-2013.
[Salmen 2005] Salmen, S.; Hoechstetter, J.; Kaesbauer, C.; Paper, D.H.; Bernhardt, G.; Buschauer, A. Sulphated oligosaccharides as inhibitors of hyaluronidases from bovine testis, bee venom and Streptococcus agalactiae (2005), Planta Med., 71, 727-732.
[Botzki 2005] Botzki, A.; Salmen, S.; Bernhardt, G.; Buschauer, A.; Dove, S. Structure-based design of bacterial hyaluronan lyase inhibitors (2005), QSAR Comb. Sci., 24, 458-469.
[Tufto 2007] Tufto, I.; Hansen, R.; Byberg, D.; Nygaard, K.H.; Tufto, J.; Davies, C.d.e.L. The effect of collagenase and hyaluronidase on transient perfusion in human osteosarcoma xenografts grown orthotopically and in dorsal skinfold chambers (2007), Anticancer Res., 27, 1475-1481.
[Akhtar 2007] Akhtar, M.S.; Bhakuni, V. Role of ionic interactions and linker in the domain interaction and modulation of functional activity of hyaluronate lyases (2007), Biochem. Biophys. Res. Commun., 353, 286-292.
[Yang 2006] Yang, P.; Lee, C. Purification of recombinant hyaluronan lyase of Streptococcus pyogenes bacteriophage H4489A expressed in Escherichia coli and its application for the specific determination of hyaluronan concentration (2006), Carbohydr. Polym., 65, 159-164.
[Taylor 2006] Taylor, T.H.; Elliott, T.; Colturato, L.F.; Straub, R.J.; Mitchell-Leef, D.; Nagy, Z.P. Comparison of bovine- and recombinant human-derived hyaluronidase with regard to fertilization rates and embryo morphology in a sibling oocyte model: a prospective, blinded, randomized study (2006), Fertil. Steril., 85, 1544-1546.
[Rigden 2006b] Rigden, D.J.; Botzki, A.; Nukui, M.; Mewbourne, R.B.; Lamani, E.; Braun, S.; von Angerer, E.; Bernhardt, G.; Dove, S.; Buschauer, A.; Jedrzejas, M.J. Design of new benzoxazole-2-thione-derived inhibitors of Streptococcus pneumoniae hyaluronan lyase: structure of a complex with a 2-phenylindole (2006), Glycobiology, 16, 757-765.
[Akhtar 2006] Akhtar, M.S.; Krishnan, M.Y.; Bhakuni, V. Insights into the mechanism of action of hyaluronate lyase: role of C-terminal domain and Ca2+ in the functional regulation of enzyme (2006), J. Biol. Chem., 281, 28336-28344.
[Harada 2007] Harada, H.; Takahashi, M. CD44-dependent intracellular and extracellular catabolism of hyaluronic acid by hyaluronidase-1 and -2 (2007), J. Biol. Chem., 282, 5597-5607.
[Ganesh 2008] Ganesh, S.; Gonzalez-Edick, M.; Gibbons, D.; Van Roey, M.; Jooss, K. Intratumoral coadministration of hyaluronidase enzyme and oncolytic adenoviruses enhances virus potency in metastatic tumor models (2008), Clin. Cancer Res., 14, 3933-3941.
[Ozegowski 2008] Ozegowski, J.H.; Presselt, N.; Haertl, A.; Bocker, T.; Saenger, J.; Schmidt, A.; Willing, K.; Mueller, P.J. Anti-atherosclerotic effect of microbial hyaluronate lyase from group B streptococci (2008), Pharmazie, 63, 601-605.
[Mishra 2009] Mishra, P.; Bhakuni, V. Self-assembly of bacteriophage-associated hyaluronate lyase (HYLP2) into an enzymatically active fibrillar film (2009), J. Biol. Chem., 284, 5240-5249.
[Hynes 2009] Hynes, W.; Johnson, C.; Stokes, M. A single nucleotide mutation results in loss of enzymatic activity in the hyaluronate lyase gene of Streptococcus pyogenes (2009), Microb. Pathog., 47, 308-313.
[Lindsay 2009] Lindsay, A.M.; Zhang, M.; Mitchell, Z.; Holden, M.T.; Waller, A.S.; Sutcliffe, I.C.; Black, G.W. The Streptococcus equi prophage-encoded protein SEQ2045 is a hyaluronan-specific hyaluronate lyase that is produced during equine infection (2009), Microbiology, 155, 443-449.
[Joshi 2009] Joshi, H.; Jedrzejas, M.; De Groot, B. Domain motions of hyaluronan lyase underlying processive hyaluronan translocation (2009), Proteins, 76, 30-46.
[El-Safory 2011] El-Safory, N.; Lee, G.; Lee, C. Characterization of hyaluronate lyase from Streptococcus pyogenes bacteriophage H4489A (2011), Carbohydr. Polym., 84, 1182-1191.
[Braun 2011] Braun, S.; Botzki, A.; Salmen, S.; Textor, C.; Bernhardt, G.; Dove, S.; Buschauer, A. Design of benzimidazole- and benzoxazole-2-thione derivatives as inhibitors of bacterial hyaluronan lyase (2011), Eur. J. Med. Chem., 46, 4419-4429.
[Reese 2010] Reese, K.L.; Aravindan, R.G.; Griffiths, G.S.; Shao, M.; Wang, Y.; Galileo, D.S.; Atmuri, V.; Triggs-Raine, B.L.; Martin-Deleon, P.A. Acidic hyaluronidase activity is present in mouse sperm and is reduced in the absence of SPAM1: evidence for a role for hyaluronidase 3 in mouse and human sperm (2010), Mol. Reprod. Dev., 77, 759-772.
[Khan 2013] Khan, A.H.; Mohamed Omar, Y.M.; Kakar, M.A.; Bangulzai, N. Crystallization and preliminary crystallographic analysis of recombinant hyaluronate lyase from Streptococcus suis (2013), Acta Crystallogr. Sect. F, 69, 673-675.
[Singh 2014] Singh, S.K.; Malhotra, S.; Akhtar, M.S. Characterization of hyaluronic acid specific hyaluronate lyase (HylP) from Streptococcus pyogenes (2014), Biochimie, 102, 203-210.
[Zheng 2012] Zheng, M.; Zhang, H.; Xu, D. Initial events in the degradation of hyaluronan catalyzed by hyaluronate lyase from Spectrococcus pneumoniae: QM/MM simulation (2012), J. Phys. Chem. B, 116, 11166-11172.
[Zheng 2013] Zheng, M.; Xu, D. Catalytic mechanism of hyaluronate lyase from Spectrococcus pneumonia: quantum mechanical/molecular mechanical and density functional theory studies (2013), J. Phys. Chem. B, 117, 10161-10172.
[Zhu 2017] Zhu, C.; Zhang, J.; Li, L.; Zhang, J.; Jiang, Y.; Shen, Z.; Guan, H.; Jiang, X. Purification and characterization of hyaluronate lyase from Arthrobacter globiformis A152 (2017), Appl. Biochem. Biotechnol., 182, 216-228 .
[Haas 2015] Haas, B.; Vaillancourt, K.; Bonifait, L.; Gottschalk, M.; Grenier, D. Hyaluronate lyase activity of Streptococcus suis serotype 2 and modulatory effects of hyaluronic acid on the bacteriums virulence properties (2015), BMC Res. Notes, 8, 722 .
[Tao 2017] Tao, L.; Song, F.; Xu, N.; Li, D.; Linhardt, R.J.; Zhang, Z. New insights into the action of bacterial chondroitinase AC I and hyaluronidase on hyaluronic acid (2017), Carbohydr. Polym., 158, 85-92 .
[Sun 2015] Sun, X.; Wang, Z.; Bi, Y.; Wang, Y.; Liu, H. Genetic and functional characterization of the hyaluronate lyase HylB and the beta-N-acetylglucosaminidase HylZ in Streptococcus zooepidemicus (2015), Curr. Microbiol., 70, 35-42 .
[Li 2015] Li, F.; Xu, D. Functional role of R462 in the degradation of hyaluronan catalyzed by hyaluronate lyase from Streptococcus pneumoniae (2015), J. Mol. Model., 21, 196 .
[Kurata 2015] Kurata, A.; Matsumoto, M.; Kobayashi, T.; Deguchi, S.; Kishimoto, N. Hyaluronate lyase of a deep-sea Bacillus niacini (2015), Mar. Biotechnol., 17, 277-284 .
[Mai 2018] Mai, V.Q.; Vo, T.T.; Meere, M. Modelling hyaluronan degradation by streptococcus pneumoniae hyaluronate lyase (2018), Mathr. Biosci., 303, 126-138 .
[Nazipi 2017] Nazipi, S.; Stodkilde-Jorgensen, K.; Scavenius, C.; Brueggemann, H. The skin bacterium Propionibacterium acnes employs two variants of hyaluronate lyase with distinct properties (2017), Microorganisms, 5, 57 .
[Kasparova 2018] Kasparova, J.; Korecka, L.; Pepeliaev, S.; Bilkova, Z.; Smirnou, D.; Velebny, V.; Ceslova, L. Magnetic macroporous bead cellulose functionalised with recombinant hyaluronan lyase for controllable hyaluronan fragmentation (2018), Process Biochem., 72, 105-111 .
[Shukla 2015] Shukla, H.; Singh, S.; Singh, A.; Mitra, K.; Akhtar, M. The C-terminus hot spot region helps in the fibril formation of bacteriophage-associated hyaluronate lyase (HylP2) (2015), Sci. Rep., 5, 14429 .
[Yusof 2015] Yusof, H.A.; Desa M, N.M.; Masri, S.N.; Malina, O.; Jamal, F. Hyaluronatelyase production by Streptococcus pneumoniae isolated from patients and carriers (2015), Trop. Biomed., 32, 413-418 .